hsa-miR-4433a-3p
Homo sapiens, miRTarBase

Content: experimentally tested microRNA to target interactions; genes are those of the organism named

Weak evidence from HITS-CLIP, PMID 19536157 (5):
EPGN, GRAP2, PGD, PMPCA, TNRC6B

Weak evidence from HITS-CLIP, PMID 21572407 (1):
- TRPV2 (transient receptor potential cation channel subfamily V member 2)

Weak evidence from HITS-CLIP, PMID 22927820 (1):
- EIF2AK2 (eukaryotic translation initiation factor 2 alpha kinase 2)

Weak evidence from HITS-CLIP, PMID 23313552 (61):
GNS, IHO1, INMT, GPRC5A, ENPP1, TERF2, MICA, ZNF329, CPT1A, DCUN1D5, SLX4IP, MMP17, ERCC1, GEMIN4, CRIPT, ZNF652, TCTN2, SHOC2, MANEAL, ZBTB8B, NEK4, GGA2, RNF115, MOB1B, SCNM1,
ZNF264, CTSS, KIAA1328, EVC, PER2, NNMT, ELP3, OTUD3, ZNF486, SLC25A34, ZNF446, LHX4, AGXT2, CBFA2T3, LUZP2, BZW1, ALG10B, LPP, CCSER2, FYTTD1, SOAT1, PNPO, ATXN3, PAPOLG, LRTOMT,
PDXK, C1orf174, ZSWIM7, GNL3L, PNO1, GLUL, ZFP64, CACNG8, DTWD2, C5AR2, RNF24

Weak evidence from HITS-CLIP, PMID 23706177 (3):
- C1orf210 (chromosome 1 open reading frame 210)
- RFC2 (replication factor C subunit 2)
- ZNF584 (zinc finger protein 584)

Weak evidence from HITS-CLIP, PMID 23824327 (53):
- ABHD17B (abhydrolase domain containing 17B, depalmitoylase)
- ACOX1 (acyl-CoA oxidase 1)
- BROX (BRO1 domain and CAAX motif containing)
- CERKL (CERK like autophagy regulator)
- CLPB (ClpB family mitochondrial disaggregase)
- CYP20A1 (cytochrome P450 family 20 subfamily A member 1)
- DCTN6 (dynactin subunit 6)
- ENTPD5 (ectonucleoside triphosphate diphosphohydrolase 5)
- FCHSD1 (FCH and double SH3 domains 1)
- FZD4 (frizzled class receptor 4)
- GLRX2 (glutaredoxin 2)
- GPR75 (G protein-coupled receptor 75)
- HAUS5 (HAUS augmin like complex subunit 5)
- LILRA2 (leukocyte immunoglobulin like receptor A2)
- LIPC (lipase C, hepatic type)
- MIDEAS (mitotic deacetylase associated SANT domain protein)
- MPV17L (MPV17 mitochondrial inner membrane protein like)
- MRPS16 (mitochondrial ribosomal protein S16)
- MUC20 (mucin 20, cell surface associated)
- NDST3 (N-deacetylase and N-sulfotransferase 3)
- NOM1 (nucleolar protein with MIF4G domain 1)
- NRXN3 (neurexin 3)
- OGFRL1 (opioid growth factor receptor like 1)
- OLFML2A (olfactomedin like 2A)
- PDCL3 (phosducin like 3)
- PDE12 (phosphodiesterase 12)
- PDPN (podoplanin)
- PPEF2 (protein phosphatase with EF-hand domain 2)
- PREX2 (phosphatidylinositol-3,4,5-trisphosphate dependent Rac exchange factor 2)
- RBM12B (RNA binding motif protein 12B)
- RRM2 (ribonucleotide reductase regulatory subunit M2)
- SFR1 (SWI5 dependent homologous recombination repair protein 1)
- SIX3 (SIX homeobox 3)
- SLC25A17 (solute carrier family 25 member 17)
- SMIM17 (small integral membrane protein 17)
- SUN2 (Sad1 and UNC84 domain containing 2)
- TIAL1 (TIA1 cytotoxic granule associated RNA binding protein like 1)
- TMEM170A (transmembrane protein 170A)
- TMEM59 (transmembrane protein 59)
- TMEM65 (transmembrane protein 65)
- TNPO3 (transportin 3)
- UBE2N (ubiquitin conjugating enzyme E2 N)
- UGGT1 (UDP-glucose glycoprotein glucosyltransferase 1)
- WEE1 (WEE1 G2 checkpoint kinase)
- ZNF207 (zinc finger protein 207)
- ZNF451 (zinc finger protein 451)
- ZNF556 (zinc finger protein 556)
- ZNF581 (zinc finger protein 581)
- ZNF583 (zinc finger protein 583)
- ZNF585B (zinc finger protein 585B)
- ZNF770 (zinc finger protein 770)
- ZNF783 (zinc finger protein 783)
- ZNF891 (zinc finger protein 891)

Weak evidence from HITS-CLIP, PMID 27418678 (5):
KCNJ5 KNSTRN NRIP3 PCNP STK4

Weak evidence from HITS-CLIP, PMID 28735896 (1):
- SEMA6D (semaphorin 6D)

Weak evidence from PAR-CLIP, PMID 20371350 (5):
LRIG2, ZNF354B, MRPL12, FAM120B, LSM3

Weak evidence from PAR-CLIP, PMID 21572407 (13):
ITGA3, HDDC2, PPM1L, ERO1A, SOD2, HOXB3, ZNF805, CENPN, LUC7L, SLC2A5, ENPP5, SELENOH, AHCYL2

Weak evidence from PAR-CLIP, PMID 22012620 (7):
ETNK1, PHB2, PLEKHA6, SCD, SEPTIN2, UMPS, ZBTB49

Weak evidence from PAR-CLIP, PMID 22100165 (2):
- SUSD5 (sushi domain containing 5)
- UBE2D3 (ubiquitin conjugating enzyme E2 D3)

Weak evidence from PAR-CLIP, PMID 23446348 (20):
- ABCB11 (ATP binding cassette subfamily B member 11)
- CENPQ (centromere protein Q)
- CEP89 (centrosomal protein 89)
- CHST6 (carbohydrate sulfotransferase 6)
- DNAAF10 (dynein axonemal assembly factor 10)
- EMP1 (epithelial membrane protein 1)
- GTF3C6 (general transcription factor IIIC subunit 6)
- KCNMB1 (potassium calcium-activated channel subfamily M regulatory beta subunit 1)
- MINDY1 (MINDY lysine 48 deubiquitinase 1)
- MIXL1 (Mix paired-like homeobox)
- MMAB (metabolism of cobalamin associated B)
- MRM3 (mitochondrial rRNA methyltransferase 3)
- MS4A4A (membrane spanning 4-domains A4A)
- PSD3 (pleckstrin and Sec7 domain containing 3)
- RPL35A (ribosomal protein L35a)
- SAV1 (salvador family WW domain containing protein 1)
- SERTAD3 (SERTA domain containing 3)
- SPPL2A (signal peptide peptidase like 2A)
- STMN1 (stathmin 1)
- STMP1 (short transmembrane mitochondrial protein 1)

Weak evidence from PAR-CLIP, PMID 23592263 (72):
- CEBPD (CCAAT enhancer binding protein delta)
- TBL1XR1 (TBL1X/Y related 1)
- GNAS (GNAS complex locus)
- DDX52 (DExD-box helicase 52)
- SGPL1 (sphingosine-1-phosphate lyase 1)
- LONRF1 (LON peptidase N-terminal domain and ring finger 1)
- TRPM7 (transient receptor potential cation channel subfamily M member 7)
- DDA1 (DET1 and DDB1 associated 1)
- ERGIC2 (ERGIC and golgi 2)
- SNAP23 (synaptosome associated protein 23)
- IKZF3 (IKAROS family zinc finger 3)
- MSANTD2 (Myb/SANT DNA binding domain containing 2)
- CS (citrate synthase)
- MAP2K4 (mitogen-activated protein kinase kinase 4)
- SLC71A2 (solute carrier family 71 member 2)
- RSKR (ribosomal protein S6 kinase related)
- KLF13 (KLF transcription factor 13)
- CDC5L (cell division cycle 5 like)
- ZNF844 (zinc finger protein 844)
- EMC7 (ER membrane protein complex subunit 7)
- MTHFD2 (methylenetetrahydrofolate dehydrogenase (NADP+ dependent) 2, methenyltetrahydrofolate cyclohydrolase)
- TBC1D19 (TBC1 domain family member 19)
- TRAF5 (TNF receptor associated factor 5)
- ZNF324B (zinc finger protein 324B)
- HDGF (heparin binding growth factor)
- RAB15 (RAB15, member RAS oncogene family)
- CARNMT1 (carnosine N-methyltransferase 1)
- NID1 (nidogen 1)
- HERPUD1 (homocysteine inducible ER protein with ubiquitin like domain 1)
- BAMBI (BMP and activin membrane bound inhibitor)
- MTDH (metadherin)
- DCTN5 (dynactin subunit 5)
- BKGD (beta-keto-L-gulonate decarboxylase)
- EGF (epidermal growth factor)
- APAF1 (apoptotic peptidase activating factor 1)
- MAPK1 (mitogen-activated protein kinase 1)
- APOBEC3F (apolipoprotein B mRNA editing enzyme catalytic subunit 3F)
- GON7 (GON7 subunit of KEOPS complex)
- SLC25A33 (solute carrier family 25 member 33)
- CRKL (CRK like proto-oncogene, adaptor protein)
- RPL22L1 (ribosomal protein L22 like 1)
- VCP (valosin containing protein)
- HSP90B1 (heat shock protein 90 beta family member 1)
- RAD21 (RAD21 cohesin complex component)
- CCDC77 (coiled-coil domain containing 77)
- MTMR10 (myotubularin related protein 10)
- SRGAP1 (SLIT-ROBO Rho GTPase activating protein 1)
- CA6 (carbonic anhydrase 6)
- FAM3C (FAM3 metabolism regulating signaling molecule C)
- RHD (Rh blood group D antigen)
- MYBL1 (MYB proto-oncogene like 1)
- ZNF610 (zinc finger protein 610)
- MGRN1 (mahogunin ring finger 1)
- DDX39B (DExD-box helicase 39B)
- POFUT1 (protein O-fucosyltransferase 1)
- TCEA3 (transcription elongation factor A3)
- UNK (unk zinc finger)
- MRRF (mitochondrial ribosome recycling factor)
- APOLD1 (apolipoprotein L domain containing 1)
- SERAC1 (serine active site containing 1)
- ACSF2 (acyl-CoA synthetase family member 2)
- HIC2 (HIC ZBTB transcriptional repressor 2)
- SHCBP1 (SHC binding and spindle associated 1)
- RIMOC1 (RAB7A interacting MON1-CCZ1 complex subunit 1)
- NLRP6 (NLR family pyrin domain containing 6)
- MTFMT (mitochondrial methionyl-tRNA formyltransferase)
- SLC27A1 (solute carrier family 27 member 1)
- LAMC1 (laminin subunit gamma 1)
- PIK3C2B (phosphatidylinositol-4-phosphate 3-kinase catalytic subunit type 2 beta)
- PACSIN1 (protein kinase C and casein kinase substrate in neurons 1)
- PDE11A (phosphodiesterase 11A)
- BTRC (beta-transducin repeat containing E3 ubiquitin protein ligase)

Weak evidence from PAR-CLIP, PMID 24398324 (4):
- SMAD7 (SMAD family member 7)
- BTG2 (BTG anti-proliferation factor 2)
- NCOA3 (nuclear receptor coactivator 3)
- ABCF2 (ATP binding cassette subfamily F member 2)

Weak evidence from PAR-CLIP, PMID 26701625 (28):
- AMH (anti-Mullerian hormone)
- CLEC17A (C-type lectin domain containing 17A)
- DR1 (down-regulator of transcription 1)
- DUSP4 (dual specificity phosphatase 4)
- EIF1AD (eukaryotic translation initiation factor 1A domain containing)
- FBRS (fibrosin)
- FBXL18 (F-box and leucine rich repeat protein 18)
- FOSL1 (FOS like 1, AP-1 transcription factor subunit)
- GNB1 (G protein subunit beta 1)
- GTF3C1 (general transcription factor IIIC subunit 1)
- H2AC11 (H2A clustered histone 11)
- HOOK3 (hook microtubule tethering protein 3)
- KIAA0513 (KIAA0513)
- MECP2 (methyl-CpG binding protein 2)
- MED16 (mediator complex subunit 16)
- MEF2D (myocyte enhancer factor 2D)
- MIDN (midnolin)
- MLF2 (myeloid leukemia factor 2)
- MPP2 (MAGUK p55 scaffold protein 2)
- NANP (N-acetylneuraminic acid phosphatase)
- NPTXR (neuronal pentraxin receptor)
- PIGW (phosphatidylinositol glycan anchor biosynthesis class W)
- PLCD3 (phospholipase C delta 3)
- PLEC (plectin)
- PPP1R1C (protein phosphatase 1 regulatory inhibitor subunit 1C)
- R3HDM4 (R3H domain containing 4)
- SPECC1L (sperm antigen with calponin homology and coiled-coil domains 1 like)
- SRF (serum response factor)

Weak evidence from PAR-CLIP, PMID 27292025 (92):
AKR7A2, BCL2L11, C1GALT1C1, CD180, CEP97, CFAP97D1, CGNL1, CHMP1B, CNBP, COLGALT1, CORO7, CRPPA, CSE1L, CTH, CYP51A1, DYNC1LI2, ESCO1, EXOSC2, FIBCD1, GAPVD1, GGCX, GINM1, GPR63, HEXA, HMX3,
IMP4, IRAK2, KDELR1, KDM6B, KRTAP9-6, LPXN, MAPK1IP1L, MDM2, MELK, MISO1, MTPAP, MYOM2, NANOG, NDUFA7, NUCB1, OCLN, PDE7A, PHLPP2, PIK3CD, PLEKHG2, POFUT2, POU2F3, PPFIBP1, PRECSIT, PRIM1,
PROSER2, PTGES3L, RASSF2, RASSF9, RFLNB, RPL12, RRP15, S1PR2, SGTB, SLC24A4, SNIP1, SSBP2, TBCCD1, TCF23, TMED10, TMEM154, TMEM169, TNFSF15, TPGS1, TRAPPC2B, TXNDC16, TYRO3, USP6NL, USP9X, VCAM1,
WNT8B, YES1, ZBTB8A, ZFAND5, ZNF101, ZNF107, ZNF124, ZNF394, ZNF460, ZNF490, ZNF549, ZNF713, ZNF764, ZNF780B, ZNF878, ZSCAN22, ZYG11A
